One subsystem of iECSE_1348, a genome-scale metabolic model of Escherichia coli SE11: 15 reactions and 14 genes.

- H+ [periplasm] + Hexadecanoate (n-C16:0) [periplasm] → H+ [cytosol] + Hexadecanoate (n-C16:0) [cytosol]. Hexadecanoate transport via proton symport, encoded by ECSE_2653.
- H+ [periplasm] + Octadecenoate (n-C18:1) [periplasm] → H+ [cytosol] + Octadecenoate (n-C18:1) [cytosol]. Octadecenoate transport via proton symport, encoded by ECSE_2655.
- Glycine betaine [periplasm] + H+ [periplasm] ⇌ Glycine betaine [cytosol] + H+ [cytosol]. Glycine betaine transport via proton symport (periplasm), encoded by ECSE_4409.
- 1-deoxy-D-xylulose [extracellular space] ⇌ 1-deoxy-D-xylulose [periplasm]. 1-deoxy-d-xyluose transport, encoded by ECSE_0261 or ECSE_1460 or ECSE_2483.
- L-Leucine [periplasm] + Sodium [periplasm] ⇌ L-Leucine [cytosol] + Sodium [cytosol]. L-leucine transport in via sodium symport, encoded by ECSE_0422.
- Chitobiose [periplasm] + Phosphoenolpyruvate [cytosol] → Chitobiose-6-phosphate [cytosol] + Pyruvate [cytosol]. Chitobiose transport via PTS, encoded by ECSE_1906 and ECSE_1908 and ECSE_1907 and ECSE_2706 and ECSE_2707. Closed in the default model.
- N Ribosylnicotinamide [periplasm] → N Ribosylnicotinamide [cytosol]. Nicotinamide riboside transport, encoded by ECSE_0804.
- H+ [periplasm] + Octadecanoate (n-C18:0) [periplasm] → H+ [cytosol] + Octadecanoate (n-C18:0) [cytosol]. Octadecanoate transport via proton symport, encoded by ECSE_2655.
- L-gulonate [extracellular space] ⇌ L-gulonate [periplasm]. L-gulonate transport, encoded by ECSE_0261 or ECSE_1460 or ECSE_2483.
- H+ [periplasm] + Tetradecanoate (n-C14:0) [periplasm] → H+ [cytosol] + Tetradecanoate (n-C14:0) [cytosol]. Tetradecanoate transport via proton symport, encoded by ECSE_2657.
- Dodecanoate (n-C12:0) [periplasm] + H+ [periplasm] → Dodecanoate (n-C12:0) [cytosol] + H+ [cytosol]. Dodecanoate transport via proton symport, encoded by ECSE_2657.
- H+ [periplasm] + Myo-Inositol [periplasm] → H+ [cytosol] + Myo-Inositol [cytosol]. Myo-inositol transport, no gene assigned.
- H+ [extracellular space] + Myo-Inositol [extracellular space] ⇌ H+ [cytosol] + Myo-Inositol [cytosol]. Inositol transport in via proton symport, no gene assigned.
- Tricarballylate [extracellular space] → Tricarballylate [periplasm]. Tricarballylate transport into periplasm, no gene assigned.
- 4-Hydroxy-L-threonine [extracellular space] ⇌ 4-Hydroxy-L-threonine [periplasm]. 4-hydroxy-L-threonine transport, encoded by ECSE_0261 or ECSE_1460 or ECSE_2483.

Subsystem: Transport